Eif2ak1 (MGI:MGI:1353448)
Organism: Mus musculus
Type: Gene Ontology causal activity model

Annotated activities:
- Eif2ak1 acts causally upstream of or within multicellular organismal-level iron ion homeostasis (occurs in spleen) [PMID 17932563]
- Eif2ak1 acts causally upstream of or within regulation of eIF2 alpha phosphorylation by heme [PMID 15931390]
- Eif2ak1 acts causally upstream of or within multicellular organismal-level iron ion homeostasis (occurs in serum) [PMID 17932563]
- Eif2ak1 acts causally upstream of or within acute inflammatory response (occurs in macrophage) [PMID 17932563]
- Eif2ak1 acts causally upstream of or within macrophage differentiation [PMID 17932563]
- Eif2ak1 acts causally upstream of or within regulation of translation [PMID 11726526]
- Eif2ak1 acts causally upstream of or within porphyrin-containing compound metabolic process [PMID 15931390]
- Eif2ak1 acts causally upstream of or within phagocytosis (occurs in macrophage) [PMID 17932563]
- Eif2ak1 acts causally upstream of or within regulation of hemoglobin biosynthetic process [PMID 15931390]
- Eif2ak1 has protein kinase activity [PMID 11726526]
Other statements:
- Eif2ak1 (located in cytoplasm (part of macrophage)) [PMID 17932563]